Subunit: SLC12A3
Organism: Homo sapiens

Complexes listed under this subunit:
1. SLC12A3 x2 [PDB; PDB:7yg1, PDB:8fho, PDB:8fhp, PDB:8fhq, PDB:7yg0, PDB:8fhr, PDB:7y6i, PDB:8fhn]